Reaction: NADH + (15Z)-tetracosenoate + 2 H(+) = 15-tetracosenal + NAD(+) + H2O
Mass and charge balanced.
Compounds:
- NADH (MNXM10; chebi:57945), C21H27N7O14P2, charge -2, SMILES NC(=O)C1=CN([C@@H]2O[C@H](COP(=O)([O-])OP(=O)([O-])OC[C@H]3O[C@@H](N4C=NC5=C4N=CN=C5N)[C@H](O)[C@@H]3O)[C@@H](O)[C@H]2O)C=CC1
- (15Z)-tetracosenoate (MNXM1108399; chebi:32392), C24H45O2, charge -1, SMILES CCCCCCCC/C=C\CCCCCCCCCCCCCC(=O)[O-]
- H(+) (MNXM1; mnx:PROTON), H, charge 1, SMILES [H+]
- 15-tetracosenal (MNXM22837; chebi:188177), C24H46O, charge 0, SMILES CCCCCCCC/C=C\CCCCCCCCCCCCCC=O
- NAD(+) (MNXM8; chebi:57540), C21H26N7O14P2, charge -1, SMILES NC(=O)C1=CC=C[N+]([C@@H]2O[C@H](COP(=O)([O-])OP(=O)([O-])OC[C@H]3O[C@@H](N4C=NC5=C4N=CN=C5N)[C@H](O)[C@@H]3O)[C@@H](O)[C@H]2O)=C1
- H2O (WATER; mnx:WATER), H2O, charge 0, SMILES [H]O[H]

The same reaction in each source database:
- ModelSEED: H2O + NAD + (15Z)-tetracos-15-enal = NADH + 2 H+ + Nervonic acid

Names: aldehyde dehydrogenase [NAD(P)+]; ALDEHYDE-DEHYDROGENASE-NADORNOP+-RXN.c.metaexp.CPD-14267_CPD-14268_NAD_NADH; ALDH; aldehyde:NAD(P)+ oxidoreductase; aldehyde dehydrogenase [NAD(P)(+)]
EC numbers: 1.2.1.5 (aldehyde dehydrogenase [NAD(P)(+)])
Source identifiers: ModelSEED rxn36488
MetaNetX MNXR181805
